Candidate Homo sapiens genes, from OCR of the figure and alias matching: PTK6, STAP2, ARMC8, MUC2, TP53, TMEM39A, RORB, WNT4, GNAL, MIR302B, GDNF, SMC2, STK17B, MAFG, HPGDS, GRID2, ZEB1, CBLN1, ANGEL2, AHR, ARSF, ANP32E, SPARC, LIG3, PPP2R3B, STAC, WDR4, SLC16A5, ENPP4, GP5, STOM, VWF
Candidate Mus musculus genes, from OCR of the figure and alias matching: Ptk6, Stap2, Armc8, Muc2, Tmem39a, Rorb, Wnt4, Gnal, Mir302b, Gdnf, Smc2, Stk17b, Mafg, Hpgds, Grid2, Zeb1, Cbln1, Angel2, Ahr, Anp32e, Sparc, Lig3, Stac, Wdr4, Slc16a5, Enpp4, Gp5, Stom, Vwf

Caption: Overview of genetic and epigenetic progression mechanisms from early-stage colon cancer cells to late-stage colorectal cancer cells.The upper part shows the genetic and epigenetic mechanisms of early-stage colon cancer cells; the middle part shows the genetic and epigenetic mechanisms of mid-stage colon cancer cells; the lower part shows the genetic and epigenetic mechanisms of late-stage colon cancer cells. The black lines represent protein-protein interaction; the red lines represent upregulation or downregulation; the black dash lines represent upregulation or downregulation; black dot line represents crosstalk; the red dash lines represent genetic, epigenetic, and mutation effects; red rectangular represents cellular functions; black dash rectangles include pathway description; green dash rectangles represent microenvironment; the red cross indicates mutation which may inactivate the pathway; and the blue rectangles show progression mechanisms.
Paper: Investigation of the Genome-Wide Genetic and Epigenetic Networks for Drug Discovery Based on Systems Biology Approaches in Colorectal Cancer. Shan-Ju Yeh, et al. Front Genet. 2020;11:117. PMC7068214, F7
Pathway figure: Investigation of the Genome-Wide Genetic and Epigenetic Networks for Drug Discovery Based on Systems Biology Approaches in Colorectal Cancer
